# NrdR regulon

Organism: Leifsonia xyli subsp. xyli str. CTCB07
Source: RegPrecise 3
Regulator type: Transcription factor
Regulation mode: repressor
Size: 2 genes in 1 operons
Method: comparative genomics reconstruction; positions are relative to the first gene's start codon

Regulated operons:
Operon nrdA-nrdB
  Sites: CCACTAGATGTGGGGG at 34 (score 5.2); CCCCGCTATATAGTGG at 66 (score 3.9)
  nrdA (Lxx17790): Ribonucleotide reductase of class Ia (aerobic), alpha subunit (EC 1.17.4.1)
  nrdB (Lxx17770): Ribonucleotide reductase of class Ia (aerobic), beta subunit (EC 1.17.4.1)

Biological process: Deoxyribonucleotide biosynthesis
Effector: Deoxyribonucleotides
Regulator family: NrdR
Regulator locus tag: Lxx15110
Regulog: NrdR - Micrococcineae
